Curated lipid reactions of one Homo sapiens enzyme (SwissLipids):

1. O2 + (5Z,8Z,11Z,14Z)-eicosatetraenoate + reduced-[NADPH--hemoprotein reductase] => H+ + H2O + 18(R)-HETE (1-) + oxidized-[NADPH--hemoprotein reductase] (RHEA:48737)
2. Prostaglandin H2 + O2 + reduced-[NADPH--hemoprotein reductase] => oxidized-[NADPH--hemoprotein reductase] + H2O + H+ + 19-hydroxyprostaglandin H2 (1-) (RHEA:48777)
3. prostaglandin H1(1-) + O2 + reduced-[NADPH--hemoprotein reductase] => 19-hydroxyprostaglandin H1 (1-) + H+ + oxidized-[NADPH--hemoprotein reductase] + H2O (RHEA:48797)
4. 1 (4Z,7Z,10Z,13Z,16Z)-docosapentaenoate + 1 FMNH2 + 1 O2 => 1 H+ + 1 20-hydroxy-(4Z,7Z,10Z,13Z,16Z)-docosapentaenoate + 1 FMN + 1 H2O (RHEA:51113)
5. 1 O2 + 1 (7Z,10Z,13Z,16Z,19Z)-docosapentaenoate + 1 FMNH2 => 1 FMN + 1 H+ + 1 H2O + 1 10,11-epoxy-(7Z,13Z,16Z,19Z)-docosatetraenoate (RHEA:51109)
6. 1 O2 + 1 (7Z,10Z,13Z,16Z,19Z)-docosapentaenoate + 1 FMNH2 => 1 13,14-epoxy-(7Z,10Z,16Z,19Z)-docosatetraenoate + 1 FMN + 1 H+ + 1 H2O (RHEA:51105)
7. 1 O2 + 1 (7Z,10Z,13Z,16Z,19Z)-docosapentaenoate + 1 FMNH2 => 1 16,17-epoxy-(7Z,10Z,13Z,19Z)-docosatetraenoate + 1 FMN + 1 H+ + 1 H2O (RHEA:51101)
8. 1 (7Z,10Z,13Z,16Z,19Z)-docosapentaenoate + 1 FMNH2 + 1 O2 => 1 H+ + 1 19,20-epoxy-(7Z,10Z,13Z,16Z)-docosatetraenoate + 1 H2O + 1 FMN (RHEA:51097)
9. 1 O2 + 1 FMNH2 + 1 (4Z,7Z,10Z,13Z,16Z,19Z)-docosahexaenoate => 1 H2O + 1 H+ + 1 FMN + 1 10,11-epoxy-(4Z,7Z,13Z,16Z,19Z)-docosapentaenoate (RHEA:51093)
10. 1 (4Z,7Z,10Z,13Z,16Z,19Z)-docosahexaenoate + 1 O2 + 1 FMNH2 => 1 FMN + 1 13,14-epoxy-(4Z,7Z,10Z,16Z,19Z)-docosapentaenoate + 1 H2O + 1 H+ (RHEA:51089)
11. 1 (4Z,7Z,10Z,13Z,16Z,19Z)-docosahexaenoate + 1 O2 + 1 FMNH2 => 1 FMN + 1 H+ + 1 16,17-epoxy-(4Z,7Z,10Z,13Z,19Z)-docosapentaenoate + 1 H2O (RHEA:51085)
12. 1 (4Z,7Z,10Z,13Z,16Z,19Z)-docosahexaenoate + 1 FMNH2 + 1 O2 => 1 FMN + 1 19,20-epoxy-(4Z,7Z,10Z,13Z,16Z)-docosapentaenoate + 1 H+ + 1 H2O (RHEA:51081)
13. O2 + prostaglandin I2 + reduced [NADPH—hemoprotein reductase] => 19-hydroxy-prostaglandin I2 + H+ + H2O + oxidized [NADPH—hemoprotein reductase] (RHEA:53933)

The entry described above is CYP4F8 (Cytochrome P450 4F8, P98187), Homo sapiens.